Pathway: tetrahydrofolate biosynthesis
Organism: Streptococcus pyogenes

Class: Cofactor biosynthesis

Sub-pathway: 2-amino-4-hydroxy-6-hydroxymethyl-7,8-dihydropteridine diphosphate from 7,8-dihydroneopterin triphosphate
Step 3 of 4: Dihydroneopterin aldolase, gene folB, UniProt P0C0G4, EC 4.1.2.25
  7,8-dihydroneopterin = 6-hydroxymethyl-7,8-dihydropterin + glycolaldehyde [RHEA:10540]
  Function: Catalyzes the conversion of 7,8-dihydroneopterin to 6-hydroxymethyl-7,8-dihydropterin.
Step 4 of 4: 2-amino-4-hydroxy-6-hydroxymethyldihydropteridine pyrophosphokinase, gene folK, UniProt P0C0G2, EC 2.7.6.3
  6-hydroxymethyl-7,8-dihydropterin + ATP = (7,8-dihydropterin-6-yl)methyl diphosphate + AMP + H(+) [RHEA:11412]
  Evidence for the pathway: by similarity

Sub-pathway: 7,8-dihydrofolate from 2-amino-4-hydroxy-6-hydroxymethyl-7,8-dihydropteridine diphosphate and 4-aminobenzoate
Step 1 of 2: Dihydropteroate synthase, gene folP, UniProt P0C0G0, EC 2.5.1.15
  (7,8-dihydropterin-6-yl)methyl diphosphate + 4-aminobenzoate = 7,8-dihydropteroate + diphosphate [RHEA:19949]
  Cofactors: Mg(2+)
